A drug

Properties:
Formula: C18H23NO
Exact mass: 269.1780
Mol weight: 269.38

Efficacy:
Antidepressant, Nootropic

This drug is Bifemelane (INN).
KEGG drug D07528

Classification:
Anatomical Therapeutic Chemical (ATC) classification > N NERVOUS SYSTEM > N06 PSYCHOANALEPTICS > N06A ANTIDEPRESSANTS > N06AX Other antidepressants > N06AX08 Bifemelane

Comment:
ATC code: N06AX08
Chemical structure group: DG00955

Cross-references:
CAS: 90293-01-9
PubChem: 51091851
LigandBox: D07528
NIKKAJI: J22.043D
